Pathway figure: Cell communication involved in tumour establishment, invasion and immune escape
Paper: Glial and myeloid heterogeneity in the brain tumour microenvironment. Brian M. Andersen, et al. Nat Rev Cancer. ;21(12):786-802. PMC8616823, F2
Text mining of the figure suggests these Homo sapiens genes: CHI3L1, TNF, TLR9, TLR2, CLEC2D, GPR34, CR1, AHR, CCL2
Text mining of the figure suggests these Mus musculus genes: Chi3l1, Tnf, Tlr9, Tlr2, Clec2d, Gpr34, Tsti1, Ahr, Ccl2, Targ1

Caption: Multiple signalling pathways are activated in brain tumour microenvironment astrocytes and tumour-associated macrophages, but their contribution to immunosuppression as well as the dominance of a specific pathway within specific subpopulations (not shown) are unknown. Astrocytes (part a) upregulate genes encoding immunosuppressive (IL-10, transforming growth factor-β (TGFβ) and PDL1) and pro-oncogenic (CHI3L1) factors in the glioma tumour microenvironment, while nuclear factor-κB (NF-κB) signalling is concomitantly induced by tumour-derived RANKL. STAT3 is a central regulator of astrocyte reactivity programmes and characterizes a brain metastasis-promoting astrocyte subset. Other subsets promote tumour growth through paracrine factors such as brain-derived neurotrophic factor (BDNF) or TNF through cell contact-dependent (CX43) or cell contact-independent mechanisms. Microglia (part b) and monocyte-derived macrophages (MDMs) (part c) can have both pro-inflammatory and anti-inflammatory functions. In microglia (part b), tumour sensing (SIGLEC-H and GPR34) and homeostatic (CX3C-chemokine receptor 1 (CX3CR1)) programmes are disrupted, while TLR2 and NRP1 signalling respectively increase tumour invasion and immunosuppression. In monocyte-derived macrophages (part c), an anti-inflammatory phenotype supported by aryl hydrocarbon receptor (AHR) activation suppresses T cell responses (part d) via the catabolism of ATP. T cells supply tumour-associated macrophages with a CSF1R-independent survival signal by inducing IGF1 via IL-4. Anti-tumour T cell responses are suppressed by cytokines such as IL-10 and TGFβ, checkpoint proteins such as PDL1 and VISTA, and adenosine signalling. Overall T cell exhaustion is evidenced by increased immune-checkpoint expression and the inhibitory receptors A2aR and CD161 are broadly present in glioblastoma-infiltrating T cells. ARGl, arginase 1; cGAMP, cyclic GMP–AMP; EGF, epidermal growth factor; ER, oestrogen receptor; HIF1α, hypoxia-inducible factor 1α; IGF1, insulin-like growth factor 1; MIF, macrophage inhibitory factor; MMPs, matrix metalloproteinases; NRP1, neuropilin 1; p-PDGFRβ, phosphorylated platelet-derived growth factor receptor-β; p-STAT3, phosphorylated signal transducer and activator of transcription 3; TLR, Toll-like receptor; VEGFA, vascular endothelial growth factor A.
